Kinases as Potential Therapeutic Targets for Anti-coronaviral Therapy
Kinases as Potential Therapeutic Targets for Anti-coronaviral Therapy. Thanigaimalai Pillaiyar, et al. J Med Chem. 2021 Jun 3 :acs.jmedchem.1c00335. PMC8189044, F12

Hyperactivation of the immune response and cytokine storm through the JAK-STAT signaling pathway.
